MRM3 (RNA methyltransferase like 1)
Signalling relations curated in SPIKE. Organism: Homo sapiens.

Interacts with: TNFRSF14 (Y2H) [PMID 17145710, 17353931]; PRKAB1 (Y2H) [PMID 17145710, 17353931]; TRIP6 (Y2H) [PMID 17145710, 17353931]; ATG12 (Y2H) [PMID 17145710, 17353931]; CUL2 (Y2H) [PMID 17145710, 17353931]; NUDT1 (Y2H) [PMID 17145710, 17353931]; NTHL1 (Y2H) [PMID 17145710, 17353931]; RTCA (Y2H) [PMID 17145710]; SMNDC1 (Y2H) [PMID 17145710, 17353931]; POLR1E (Y2H) [PMID 17145710, 17353931]; MCC (Y2H) [PMID 17145710]; PUF60 (IP) [PMID 17353931]